# Olgotrelvir
KEGG drug group DG03293

[Class]
  Antiviral
  DG03174  Anti-SARS-CoV-2 agent
  DG03347  COVID 3CL protease inhibitor

[Members]
  D12777  Olgotrelvir (USAN)
  D12778  Olgotrelvir sodium (USAN)
